A biochemical reaction

Equation:
Acrylamide <=> Acrylonitrile + H2O

Compounds:
- H2O (C00001, H2O)
- Acrylamide (C01659, C3H5NO)
- Acrylonitrile (C01998, C3H3N)

Substrate-product pairs:
- Acrylamide / Acrylonitrile (RC01345)

Pathways:
- Styrene degradation (map00643)
- Microbial metabolism in diverse environments (map01120)

Name of this reaction: acrylamide hydro-lyase
KEGG reaction R05379

Enzymes:
- nitrile hydratase (EC 4.2.1.84)

Orthologs:
- nitrile hydratase subunit alpha (nthA, K01721)
- nitrile hydratase subunit beta (nthB, K20807)
